SLC6A11+GAD2
Organism: Homo sapiens

Receptors in cell-cell communication lists:
- GABBR1 (Gamma-aminobutyric acid type B receptor subunit 1): listed by CellChatDB v2; GABA-B signalling; non-protein signaling; PMID 32871173, 30541966
- GABBR2 (Gamma-aminobutyric acid type B receptor subunit 2): listed by CellChatDB v2; GABA-B signalling; non-protein signaling; PMID 32871173, 30541966
- GABRA1+GABRB2: listed by CellChatDB v2; GABA-A signalling; non-protein signaling; PMID 34417930, 23038269
- GABRA1+GABRB2+GABRD: listed by CellChatDB v2; GABA-A signalling; non-protein signaling; PMID 34417930, 23038269
- GABRA1+GABRB2+GABRG2: listed by CellChatDB v2; GABA-A signalling; non-protein signaling; PMID 34417930, 23038269
- GABRA1+GABRB3: listed by CellChatDB v2; GABA-A signalling; non-protein signaling; PMID 34417930, 23038269
- GABRA1+GABRB3+GABRG2: listed by CellChatDB v2; GABA-A signalling; non-protein signaling; PMID 34417930, 23038269
- GABRA2+GABRB3+GABRG2: listed by CellChatDB v2; GABA-A signalling; non-protein signaling; PMID 34417930, 23038269
- GABRA3+GABRB3+GABRE: listed by CellChatDB v2; GABA-A signalling; non-protein signaling; PMID 34417930, 23038269
- GABRA3+GABRB3+GABRG2: listed by CellChatDB v2; GABA-A signalling; non-protein signaling; PMID 34417930, 23038269
- GABRA3+GABRB3+GABRQ: listed by CellChatDB v2; GABA-A signalling; non-protein signaling; PMID 34417930, 23038269
- GABRA4+GABRB2+GABRD: listed by CellChatDB v2; GABA-A signalling; non-protein signaling; PMID 34417930, 23038269
- GABRA4+GABRB3+GABRD: listed by CellChatDB v2; GABA-A signalling; non-protein signaling; PMID 34417930, 23038269
- GABRA4+GABRB3+GABRG2: listed by CellChatDB v2; GABA-A signalling; non-protein signaling; PMID 34417930, 23038269
- GABRA5+GABRB3+GABRG2: listed by CellChatDB v2; GABA-A signalling; non-protein signaling; PMID 34417930, 23038269
- GABRA6+GABRB3+GABRD: listed by CellChatDB v2; GABA-A signalling; non-protein signaling; PMID 34417930, 23038269
- GABRA6+GABRB3+GABRG2: listed by CellChatDB v2; GABA-A signalling; non-protein signaling; PMID 34417930, 23038269